GJD2 (Homo sapiens): relations recorded in Comparative Toxicogenomics Database
Gene-to-gene relations here were derived automatically, often by joining two papers through a shared chemical. They need not mean that one gene acts on the other.

GJD2 is affected by 2-palmitoylglycerol [PMID 37199045]; CGP 52608 [PMID 28238834]; Resveratrol [PMID 23557933]; benzo[a]pyrene [PMID 27901495]; doxorubicin [PMID 30031762]; permethrin [PMID 37047231]; silicon dioxide [PMID 23806026]; tetracycline [PMID 28882639].
GJD2 is in a complex with RORA.